# Targets of FKH1 (part 3 of 3)

Organism: Saccharomyces cerevisiae S288C
Source: Saccharomyces Genome Database

- CLB4 (YLR210W), B-type cyclin CLB4: chromatin immunoprecipitation-chip
- CPR6 (YLR216C), peptidylprolyl isomerase CPR6: chromatin immunoprecipitation-chip, cellular response to heat
- RSA3 (YLR221C), Rsa3p: chromatin immunoprecipitation-chip, cellular response to heat
- UTP13 (YLR222C), U3 snoRNA-associated protein UTP13: chromatin immunoprecipitation-chip, cellular response to heat
- UCC1 (YLR224W), Ucc1p: chromatin immunoprecipitation-chip, cellular response to heat
- TOP3 (YLR234W), DNA topoisomerase 3: chromatin immunoprecipitation-chip, cellular response to heat
- CSC1 (YLR241W), Csc1p: chromatin immunoprecipitation-chip, cellular response to heat
- ARV1 (YLR242C), sterol homeostasis protein ARV1: chromatin immunoprecipitation-chip, cellular response to heat
- MAP1 (YLR244C), methionine aminopeptidase MAP1: chromatin immunoprecipitation-chip, cellular response to heat
- IRC20 (YLR247C), E3 ubiquitin-protein ligase IRC20: chromatin immunoprecipitation-chip, cellular response to heat
- GSY2 (YLR258W), glycogen (starch) synthase GSY2: chromatin immunoprecipitation-chip, cellular response to heat
- HSP60 (YLR259C), chaperone ATPase HSP60: chromatin immunoprecipitation-chip, cellular response to heat
- SEC22 (YLR268W), SNAP receptor SEC22: chromatin immunoprecipitation-chip, cellular response to heat
- YLR285C-A, uncharacterized protein: chromatin immunoprecipitation-chip, cellular response to heat
- GCD7 (YLR291C), translation initiation factor eIF2B subunit beta: chromatin immunoprecipitation-chip, cellular response to heat
- PEX30 (YLR324W), peroxisome biogenesis protein: chromatin immunoprecipitation-chip, cellular response to heat
- RPL38 (YLR325C), 60S ribosomal protein eL38 RPL38: chromatin immunoprecipitation-chip, cellular response to heat
- TMA10 (YLR327C), Tma10p: chromatin immunoprecipitation-chip, cellular response to heat
- DIC1 (YLR348C), Dic1p: chromatin immunoprecipitation-chip, cellular response to heat
- BUD8 (YLR353W), Bud8p: chromatin immunoprecipitation-chip
- ILV5 (YLR355C), ketol-acid reductoisomerase: chromatin immunoprecipitation-chip, cellular response to heat
- CSR1 (YLR380W), Csr1p: chromatin immunoprecipitation-chip, cellular response to heat
- NAM2 (YLR382C), leucine--tRNA ligase NAM2: chromatin immunoprecipitation-chip, cellular response to heat
- SWC7 (YLR385C), Swc7p: chromatin immunoprecipitation-chip, cellular response to heat
- VAC14 (YLR386W), Vac14p: chromatin immunoprecipitation-chip, cellular response to heat
- STE23 (YLR389C), metalloendopeptidase: chromatin immunoprecipitation-chip, cellular response to heat
- ECM19 (YLR390W), Ecm19p: chromatin immunoprecipitation-chip, cellular response to heat
- BDF1 (YLR399C), chromatin-binding protein BDF1: chromatin immunoprecipitation-chip
- RPL31B (YLR406C), 60S ribosomal protein eL31 RPL31B: chromatin immunoprecipitation-chip
- YLR406C-A, uncharacterized protein: chromatin immunoprecipitation-chip
- GAG1 (YLR407W), Gag1p: chromatin immunoprecipitation-chip
- YLR412C-A, uncharacterized protein: chromatin immunoprecipitation-chip, cellular response to heat
- LSM3 (YLR438C-A), U4/U6-U5 snRNP complex subunit LSM3: chromatin immunoprecipitation-chip, cellular response to heat
- RPL6B (YLR448W), 60S ribosomal protein eL6 RPL6B: chromatin immunoprecipitation-chip, cellular response to heat
- SPT5 (YML010W), transcription elongation factor SPT5: chromatin immunoprecipitation-chip, cellular response to heat
- ERV25 (YML012W), Erv25p: chromatin immunoprecipitation-chip, cellular response to heat
- UBX2 (YML013W), Ubx2p: chromatin immunoprecipitation-chip, cellular response to heat
- TAF11 (YML015C), TATA-binding protein-associated factor TAF11: chromatin immunoprecipitation-chip, cellular response to heat
- RPS18B (YML026C), 40S ribosomal protein uS13 RPS18B: chromatin immunoprecipitation-chip, cellular response to heat
- YOX1 (YML027W), Yox1p: chromatin immunoprecipitation-chip, cellular response to heat
- TSA1 (YML028W), thioredoxin peroxidase TSA1: chromatin immunoprecipitation-chip, cellular response to heat
- RAD52 (YML032C), recombinase RAD52: chromatin immunoprecipitation-chip, cellular response to heat
- YMD8 (YML038C), Ymd8p: chromatin immunoprecipitation-chip, cellular response to heat
- GSF2 (YML048W), Gsf2p: chromatin immunoprecipitation-chip, cellular response to heat
- RPS1B (YML063W), 40S ribosomal protein eS1 RPS1B: chromatin immunoprecipitation-chip, cellular response to heat
- BET5 (YML077W), TRAPP subunit BET5: chromatin immunoprecipitation-chip, cellular response to heat
- DUS1 (YML080W), tRNA dihydrouridine synthase: chromatin immunoprecipitation-chip, cellular response to heat
- YML082W, putative cystathionine gamma-synthase: chromatin immunoprecipitation-chip, cellular response to heat
- YML083C, uncharacterized protein: chromatin immunoprecipitation-chip, cellular response to heat
- VPS9 (YML097C), guanine nucleotide exchange factor VPS9: chromatin immunoprecipitation-chip, cellular response to heat
- ARG81 (YML099C), Arg81p: chromatin immunoprecipitation-chip, cellular response to heat
- TSL1 (YML100W), trehalose 6-phosphate synthase/phosphatase complex subunit: chromatin immunoprecipitation-chip, cellular response to heat
- ERG13 (YML126C), hydroxymethylglutaryl-CoA synthase: chromatin immunoprecipitation-chip, cellular response to heat
- SPO20 (YMR017W), Spo20p: chromatin immunoprecipitation-chip, cellular response to heat
- YMR030W-A, uncharacterized protein: chromatin immunoprecipitation-chip, cellular response to heat
- HOF1 (YMR032W), formin-binding protein HOF1: chromatin immunoprecipitation-chip, cellular response to heat
- IMP2 (YMR035W), endopeptidase catalytic subunit: chromatin immunoprecipitation-chip, cellular response to heat
- AAC1 (YMR056C), ADP/ATP carrier protein AAC1: chromatin immunoprecipitation-chip, cellular response to heat
- ARG7 (YMR062C), glutamate N-acetyltransferase: chromatin immunoprecipitation-chip, cellular response to heat
- NAT4 (YMR069W), N-terminal L-serine N(alpha)-acetyltransferase NatD: chromatin immunoprecipitation-chip, cellular response to heat
- SEG1 (YMR086W), Seg1p: chromatin immunoprecipitation-chip
- YMR090W, uncharacterized protein: chromatin immunoprecipitation-chip, cellular response to heat
- SNO1 (YMR095C), putative pyridoxal 5'-phosphate synthase: chromatin immunoprecipitation-chip, cellular response to heat
- SNZ1 (YMR096W), pyridoxine biosynthesis protein SNZ1: chromatin immunoprecipitation-chip, cellular response to heat
- YMR114C, putative peptide hydrolase: chromatin immunoprecipitation-chip, cellular response to heat
- MGR3 (YMR115W), Mgr3p: chromatin immunoprecipitation-chip, cellular response to heat
- SPC24 (YMR117C), kinetochore-associated Ndc80 complex subunit SPC24: chromatin immunoprecipitation-chip
- POM152 (YMR129W), Pom152p: chromatin immunoprecipitation-chip, cellular response to heat
- SWP1 (YMR149W), dolichyl-diphosphooligosaccharide-protein glycotransferase: chromatin immunoprecipitation-chip, cellular response to heat
- MRPS8 (YMR158W), mitochondrial 37S ribosomal protein uS8m MRPS8: chromatin immunoprecipitation-chip, cellular response to heat
- HLJ1 (YMR161W), type I HSP40 co-chaperone HLJ1: chromatin immunoprecipitation-chip, cellular response to heat
- PAH1 (YMR165C), phosphatidate phosphatase PAH1: chromatin immunoprecipitation-chip, cellular response to heat
- MLH1 (YMR167W), mismatch repair ATPase MLH1: chromatin immunoprecipitation-chip, cellular response to heat
- CEP3 (YMR168C), Cep3p: chromatin immunoprecipitation-chip, cellular response to heat
- RGM1 (YMR182C), Rgm1p: chromatin immunoprecipitation-chip, cellular response to heat
- SSO2 (YMR183C), syntaxin: chromatin immunoprecipitation-chip
- ADD37 (YMR184W), Add37p: chromatin immunoprecipitation-chip
- GYL1 (YMR192W), Gyl1p: chromatin immunoprecipitation-chip, cellular response to heat
- VTI1 (YMR197C), v-SNARE protein VTI1: chromatin immunoprecipitation-chip
- CIK1 (YMR198W), Cik1p: chromatin immunoprecipitation-chip
- RAD14 (YMR201C), DNA repair protein RAD14: chromatin immunoprecipitation-chip, cellular response to heat
- ERG2 (YMR202W), C-8 sterol isomerase ERG2: chromatin immunoprecipitation-chip, cellular response to heat
- TOM40 (YMR203W), TOM complex pore protein TOM40: chromatin immunoprecipitation-chip, cellular response to heat
- EFR3 (YMR212C), Efr3p: chromatin immunoprecipitation-chip, cellular response to heat
- SCJ1 (YMR214W), Scj1p: chromatin immunoprecipitation-chip, cellular response to heat
- ORA1 (YMR226C), oxidoreductase: chromatin immunoprecipitation-chip, cellular response to heat
- YMR230W-A, uncharacterized protein: chromatin immunoprecipitation-chip, cellular response to heat
- RNA1 (YMR235C), GTPase-activating protein RNA1: chromatin immunoprecipitation-chip, cellular response to heat
- TAF9 (YMR236W), chromatin modification protein: chromatin immunoprecipitation-chip, cellular response to heat
- COA6 (YMR244C-A), Coa6p: chromatin immunoprecipitation-chip, cellular response to heat
- MLO1 (YMR252C), Mlo1p: chromatin immunoprecipitation-chip, cellular response to heat
- TRM732 (YMR259C), tRNA methylation protein TRM732: chromatin immunoprecipitation-chip, cellular response to heat
- YMR262W, putative endodeoxyribonuclease: chromatin immunoprecipitation-chip, cellular response to heat
- YMR272W-B, uncharacterized protein: chromatin immunoprecipitation-chip, cellular response to heat
- DSK2 (YMR276W), ubiquitin domain-containing protein DSK2: chromatin immunoprecipitation-chip, cellular response to heat
- FCP1 (YMR277W), protein serine/threonine phosphatase: chromatin immunoprecipitation-chip, cellular response to heat
- PRM15 (YMR278W), phosphoribomutase PRM15: chromatin immunoprecipitation-chip, cellular response to heat
- GSR1 (YMR295C), Gsr1p: chromatin immunoprecipitation-chip, cellular response to heat
- ADH2 (YMR303C), alcohol dehydrogenase ADH2: chromatin immunoprecipitation-chip, cellular response to heat
- PRE5 (YMR314W), proteasome core particle subunit alpha 6: chromatin immunoprecipitation-chip, cellular response to heat
- DIA1 (YMR316W), Dia1p: chromatin immunoprecipitation-chip, cellular response to heat
- PYP1 (YNL010W), putative phosphoric monoester hydrolase: chromatin immunoprecipitation-chip, cellular response to heat
- SPO1 (YNL012W), putative carboxylic ester hydrolase: chromatin immunoprecipitation-chip, cellular response to heat
- FAP1 (YNL023C), Fap1p: chromatin immunoprecipitation-chip, cellular response to heat
- SSN8 (YNL025C), cyclin-dependent protein serine/threonine kinase regulator SSN8: chromatin immunoprecipitation-chip, cellular response to heat
- KTR5 (YNL029C), putative mannosyltransferase: chromatin immunoprecipitation-chip, cellular response to heat
- HHF2 (YNL030W), histone H4: chromatin immunoprecipitation-chip, cellular response to heat
- HHT2 (YNL031C), histone H3: chromatin immunoprecipitation-chip, cellular response to heat
- SLM2 (YNL047C), phosphatidylinositol 4,5-bisphosphate-binding protein: chromatin immunoprecipitation-chip, cellular response to heat
- POR1 (YNL055C), porin POR1: chromatin immunoprecipitation-chip, cellular response to heat
- MSK1 (YNL073W), lysine--tRNA ligase MSK1: chromatin immunoprecipitation-chip, cellular response to heat
- MLF3 (YNL074C), Mlf3p: chromatin immunoprecipitation-chip, cellular response to heat
- END3 (YNL084C), End3p: chromatin immunoprecipitation-chip, cellular response to heat
- NST1 (YNL091W), Nst1p: chromatin immunoprecipitation-chip
- YNL095C, uncharacterized protein: chromatin immunoprecipitation-chip, cellular response to heat
- PHO23 (YNL097C), Pho23p: chromatin immunoprecipitation-chip, cellular response to heat
- NOP15 (YNL110C), rRNA-binding ribosome biosynthesis protein NOP15: chromatin immunoprecipitation-chip, cellular response to heat
- DMA2 (YNL116W), ubiquitin-conjugating protein DMA2: chromatin immunoprecipitation-chip, cellular response to heat
- DGR1 (YNL130C-A), Dgr1p: chromatin immunoprecipitation-chip, cellular response to heat
- PGA2 (YNL149C), Pga2p: chromatin immunoprecipitation-chip, cellular response to heat
- INN1 (YNL152W), Inn1p: chromatin immunoprecipitation-chip, cellular response to heat
- CBK1 (YNL161W), serine/threonine protein kinase CBK1: chromatin immunoprecipitation-chip, cellular response to heat
- TDA7 (YNL176C), Tda7p: chromatin immunoprecipitation-chip
- MRPL19 (YNL185C), mitochondrial 54S ribosomal protein uL11m MRPL19: chromatin immunoprecipitation-chip, cellular response to heat
- SWT21 (YNL187W), Swt21p: chromatin immunoprecipitation-chip, cellular response to heat
- YNL195C, uncharacterized protein: chromatin immunoprecipitation-chip, cellular response to heat
- NNR1 (YNL200C), NADHX epimerase: chromatin immunoprecipitation-chip, cellular response to heat
- RRG9 (YNL213C), mitochondrial ribosome assembly protein RRG9: chromatin immunoprecipitation-chip, cellular response to heat
- JJJ1 (YNL227C), Jjj1p: chromatin immunoprecipitation-chip, cellular response to heat
- VPS75 (YNL246W), Vps75p: chromatin immunoprecipitation-chip, cellular response to heat
- RPA49 (YNL248C), DNA-directed RNA polymerase I subunit RPA49: chromatin immunoprecipitation-chip, cellular response to heat
- LYP1 (YNL268W), lysine permease: chromatin immunoprecipitation-chip, cellular response to heat
- BSC4 (YNL269W), Bsc4p: chromatin immunoprecipitation-chip, cellular response to heat
- TOF1 (YNL273W), Tof1p: chromatin immunoprecipitation-chip, cellular response to heat
- GOR1 (YNL274C), glyoxylate reductase: chromatin immunoprecipitation-chip, cellular response to heat
- BOR1 (YNL275W), Bor1p: chromatin immunoprecipitation-chip, cellular response to heat
- YNL277W-A, uncharacterized protein: chromatin immunoprecipitation-chip, cellular response to heat
- HCH1 (YNL281W), Hch1p: chromatin immunoprecipitation-chip, cellular response to heat
- MRX6 (YNL295W), Mrx6p: chromatin immunoprecipitation-chip, cellular response to heat
- MON2 (YNL297C), Mon2p: chromatin immunoprecipitation-chip, cellular response to heat
- YPT11 (YNL304W), Rab family GTPase YPT11: chromatin immunoprecipitation-chip, cellular response to heat
- MRPS18 (YNL306W), mitochondrial 37S ribosomal protein uS11m MRPS18: chromatin immunoprecipitation-chip, cellular response to heat
- MCK1 (YNL307C), serine/threonine/tyrosine protein kinase MCK1: chromatin immunoprecipitation-chip, cellular response to heat
- KRI1 (YNL308C), Kri1p: chromatin immunoprecipitation-chip, cellular response to heat
- ATP11 (YNL315C), Atp11p: chromatin immunoprecipitation-chip, cellular response to heat
- LEM3 (YNL323W), Lem3p: chromatin immunoprecipitation-chip, cellular response to heat
- FIG4 (YNL325C), phosphatidylinositol-3,5-bisphosphate 5-phosphatase: chromatin immunoprecipitation-chip, cellular response to heat
- ATO2 (YNR002C), putative ammonium permease ATO2: chromatin immunoprecipitation-chip, cellular response to heat
- RPC34 (YNR003C), DNA-directed RNA polymerase III subunit C34: chromatin immunoprecipitation-chip, cellular response to heat
- SWM2 (YNR004W), Swm2p: chromatin immunoprecipitation-chip, cellular response to heat
- SMM1 (YNR015W), tRNA-dihydrouridine(20) synthase (NAD(+)): chromatin immunoprecipitation-chip, cellular response to heat
- ATP23 (YNR020C), putative metalloprotease: chromatin immunoprecipitation-chip, cellular response to heat
- SEC12 (YNR026C), Sar family guanine nucleotide exchange factor SEC12: chromatin immunoprecipitation-chip, cellular response to heat
- ALG12 (YNR030W), dolichyl-P-Man:Man(7)GlcNAc(2)-PP-dolichol alpha-1,6-mannosyltransferase: chromatin immunoprecipitation-chip, cellular response to heat
- HUB1 (YNR032C-A), ubiquitin-like protein HUB1: chromatin immunoprecipitation-chip, cellular response to heat
- PPG1 (YNR032W), putative serine/threonine-protein kinase PPG1: chromatin immunoprecipitation-chip, cellular response to heat
- MRPS12 (YNR036C), mitochondrial 37S ribosomal protein uS12m MRPS12: chromatin immunoprecipitation-chip, cellular response to heat
- RSM19 (YNR037C), mitochondrial 37S ribosomal protein uS19m RSM19: chromatin immunoprecipitation-chip, cellular response to heat
- DBP6 (YNR038W), putative ATP-dependent RNA helicase DBP6: chromatin immunoprecipitation-chip, cellular response to heat
- ZRG17 (YNR039C), Zn(2+) transporter ZRG17: chromatin immunoprecipitation-chip, cellular response to heat
- COQ2 (YNR041C), 4-hydroxybenzoate octaprenyltransferase: chromatin immunoprecipitation-chip, cellular response to heat
- BIO4 (YNR057C), dethiobiotin synthase: chromatin immunoprecipitation-chip, cellular response to heat
- RPB11 (YOL005C), DNA-directed RNA polymerase II core subunit RPB11: chromatin immunoprecipitation-chip, cellular response to heat
- COQ10 (YOL008W), ubiquinone-binding protein COQ10: chromatin immunoprecipitation-chip, cellular response to heat
- HTZ1 (YOL012C), histone H2AZ: chromatin immunoprecipitation-chip, cellular response to heat
- IRC10 (YOL015W), Irc10p: chromatin immunoprecipitation-chip, cellular response to heat
- IFM1 (YOL023W), translation initiation factor 2: chromatin immunoprecipitation-chip, cellular response to heat
- NGL1 (YOL042W), RNA exonuclease: chromatin immunoprecipitation-chip, cellular response to heat
- NTG2 (YOL043C), bifunctional N-glycosylase/AP lyase NTG2: chromatin immunoprecipitation-chip, cellular response to heat
- RRT8 (YOL048C), Rrt8p: chromatin immunoprecipitation-chip, cellular response to heat
- GSH2 (YOL049W), glutathione synthase: chromatin immunoprecipitation-chip, cellular response to heat
- PRS5 (YOL061W), ribose phosphate diphosphokinase subunit PRS5: chromatin immunoprecipitation-chip, cellular response to heat
- INP54 (YOL065C), phosphoinositide 5-phosphatase INP54: chromatin immunoprecipitation-chip, cellular response to heat
- RTG1 (YOL067C), Rtg1p: chromatin immunoprecipitation-chip, cellular response to heat
- HST1 (YOL068C), histone deacetylase HST1: chromatin immunoprecipitation-chip, cellular response to heat
- SDH5 (YOL071W), succinate dehydrogenase assembly factor SDH5: chromatin immunoprecipitation-chip, cellular response to heat
- MDM20 (YOL076W), Mdm20p: chromatin immunoprecipitation-chip, cellular response to heat
- ATG19 (YOL082W), Atg19p: chromatin immunoprecipitation-chip, cellular response to heat
- WRS1 (YOL097C), tryptophan--tRNA ligase WRS1: chromatin immunoprecipitation-chip, cellular response to heat
- SMF1 (YOL122C), divalent metal ion transporter SMF1: chromatin immunoprecipitation-chip, cellular response to heat
- BSC6 (YOL137W), Bsc6p: chromatin immunoprecipitation-chip, cellular response to heat
- RTC1 (YOL138C), Rtc1p: chromatin immunoprecipitation-chip, cellular response to heat
- ARG8 (YOL140W), acetylornithine transaminase: chromatin immunoprecipitation-chip, cellular response to heat
- AAD15 (YOL165C), putative aryl-alcohol dehydrogenase: chromatin immunoprecipitation-chip, cellular response to heat
- DNL4 (YOR005C), DNA ligase (ATP) DNL4: chromatin immunoprecipitation-chip, cellular response to heat
- AHC1 (YOR023C), Ahc1p: chromatin immunoprecipitation-chip, cellular response to heat
- NRT1 (YOR071C), nicotinamide riboside transporter: chromatin immunoprecipitation-chip, cellular response to heat
- UFE1 (YOR075W), Ufe1p: chromatin immunoprecipitation-chip, cellular response to heat
- SKI7 (YOR076C), Ski7p: chromatin immunoprecipitation-chip, cellular response to heat
- ATX2 (YOR079C), Mn(2+) transporter ATX2: chromatin immunoprecipitation-chip, cellular response to heat
- DIA2 (YOR080W), DNA-binding SCF ubiquitin ligase subunit DIA2: chromatin immunoprecipitation-chip, cellular response to heat
- OST3 (YOR085W), dolichyl-diphosphooligosaccharide--protein glycotransferase OST3: chromatin immunoprecipitation-chip, cellular response to heat
- OST2 (YOR103C), dolichyl-diphosphooligosaccharide-protein glycotransferase: chromatin immunoprecipitation-chip, cellular response to heat
- YOR111W, nucleotide diphosphatase: chromatin immunoprecipitation-chip, cellular response to heat
- SWT1 (YOR166C), mRNA-processing endoribonuclease: chromatin immunoprecipitation-chip, cellular response to heat
- HEM15 (YOR176W), ferrochelatase HEM15: chromatin immunoprecipitation-chip, cellular response to heat
- SYC1 (YOR179C), cleavage polyadenylation factor subunit SYC1: chromatin immunoprecipitation-chip, cellular response to heat
- LAS17 (YOR181W), actin-binding protein LAS17: chromatin immunoprecipitation-chip, cellular response to heat
- LIP5 (YOR196C), lipoate synthase: chromatin immunoprecipitation-chip, cellular response to heat
- AIM41 (YOR215C), Aim41p: chromatin immunoprecipitation-chip, cellular response to heat
- MCT1 (YOR221C): chromatin immunoprecipitation-chip, cellular response to heat
- ISU2 (YOR226C), putative iron-binding protein ISU2: chromatin immunoprecipitation-chip, cellular response to heat
- MCP1 (YOR228C), Mcp1p: chromatin immunoprecipitation-chip, cellular response to heat
- ENV9 (YOR246C), Env9p: chromatin immunoprecipitation-chip, cellular response to heat
- NAT5 (YOR253W), peptide alpha-N-acetyltransferase subunit NAT5: chromatin immunoprecipitation-chip, cellular response to heat
- TPO4 (YOR273C), Tpo4p: chromatin immunoprecipitation-chip, cellular response to heat
- HUA2 (YOR284W), Hua2p: chromatin immunoprecipitation-chip, cellular response to heat
- YOR292C, uncharacterized protein: chromatin immunoprecipitation-chip, cellular response to heat
- MBF1 (YOR298C-A), multiprotein-bridging factor 1: chromatin immunoprecipitation-chip, cellular response to heat
- GNT1 (YOR320C), glucose N-acetyltransferase: chromatin immunoprecipitation-chip, cellular response to heat
- VMA4 (YOR332W), H(+)-transporting V1 sector ATPase subunit E: chromatin immunoprecipitation-chip, cellular response to heat
- CIN1 (YOR349W), Cin1p: chromatin immunoprecipitation-chip, cellular response to heat
- TFB6 (YOR352W), TFIIH complex subunit TFB6: chromatin immunoprecipitation-chip, cellular response to heat
- SOG2 (YOR353C), Sog2p: chromatin immunoprecipitation-chip, cellular response to heat
- PRE10 (YOR362C), proteasome core particle subunit alpha 7: chromatin immunoprecipitation-chip, cellular response to heat
- YOR394C-A, uncharacterized protein: chromatin immunoprecipitation-chip, cellular response to heat
- HST2 (YPL015C), histone deacetylase HST2: chromatin immunoprecipitation-chip, cellular response to heat
- RMI1 (YPL024W), Rmi1p: chromatin immunoprecipitation-chip, cellular response to heat
- ERG10 (YPL028W), acetyl-CoA C-acetyltransferase: chromatin immunoprecipitation-chip, cellular response to heat
- TRM44 (YPL030W), tRNA (uracil) methyltransferase: chromatin immunoprecipitation-chip, cellular response to heat
- PHO85 (YPL031C), cyclin-dependent serine/threonine-protein kinase PHO85: chromatin immunoprecipitation-chip, cellular response to heat
- SVL3 (YPL032C), Svl3p: chromatin immunoprecipitation-chip
- EGD1 (YPL037C), Egd1p: chromatin immunoprecipitation-chip, cellular response to heat
- CAM1 (YPL048W), translation elongation factor EF1B gamma: chromatin immunoprecipitation-chip, cellular response to heat
- DIG1 (YPL049C), Dig1p: chromatin immunoprecipitation-chip, cellular response to heat
- LCL1 (YPL056C), Lcl1p: chromatin immunoprecipitation-chip, cellular response to heat
- YTA6 (YPL074W), putative AAA family ATPase YTA6: chromatin immunoprecipitation-chip, cellular response to heat
- RPL21B (YPL079W), 60S ribosomal protein eL21 RPL21B: chromatin immunoprecipitation-chip, cellular response to heat
- RPS6A (YPL090C), 40S ribosomal protein eS6 RPS6A: chromatin immunoprecipitation-chip, cellular response to heat
- SEC62 (YPL094C), Sec63 complex subunit SEC62: chromatin immunoprecipitation-chip, cellular response to heat
- ERI1 (YPL096C-A), Eri1p: chromatin immunoprecipitation-chip, cellular response to heat
- MSY1 (YPL097W), tyrosine--tRNA ligase MSY1: chromatin immunoprecipitation-chip, cellular response to heat
- MGR2 (YPL098C), Mgr2p: chromatin immunoprecipitation-chip, cellular response to heat
- INA17 (YPL099C), Ina17p: chromatin immunoprecipitation-chip, cellular response to heat
- FMP30 (YPL103C), N-acetylphosphatidylethanolamine-hydrolyzing phospholipase D: chromatin immunoprecipitation-chip, cellular response to heat
- SYH1 (YPL105C), Syh1p: chromatin immunoprecipitation-chip, cellular response to heat
- HOS3 (YPL116W), histone deacetylase: chromatin immunoprecipitation-chip
- IDI1 (YPL117C), isopentenyl-diphosphate delta-isomerase IDI1: chromatin immunoprecipitation-chip
- VPS30 (YPL120W), beclin 1: chromatin immunoprecipitation-chip, cellular response to heat
- MKK2 (YPL140C), putative mitogen-activated protein kinase kinase MKK2: chromatin immunoprecipitation-chip
- POC4 (YPL144W), Poc4p: chromatin immunoprecipitation-chip, cellular response to heat
- PRP46 (YPL151C), mRNA splicing protein PRP46: chromatin immunoprecipitation-chip, cellular response to heat
- KIP2 (YPL155C), Kip2p: chromatin immunoprecipitation-chip
- MRPL40 (YPL173W), mitochondrial 54S ribosomal protein uL24m MRPL40: chromatin immunoprecipitation-chip, cellular response to heat
- CUP9 (YPL177C), Cup9p: chromatin immunoprecipitation-chip
- RTC6 (YPL183W-A), mitochondrial 54S ribosomal protein bL36m RTC6: chromatin immunoprecipitation-chip, cellular response to heat
- TPK2 (YPL203W), cAMP-dependent protein kinase catalytic subunit TPK2: chromatin immunoprecipitation-chip, cellular response to heat
- PGC1 (YPL206C), phosphatidylglycerol phospholipase: chromatin immunoprecipitation-chip, cellular response to heat
- RKM1 (YPL208W), protein-lysine N-methyltransferase: chromatin immunoprecipitation-chip, cellular response to heat
- IPL1 (YPL209C), aurora kinase: chromatin immunoprecipitation-chip, cellular response to heat
- FMP40 (YPL222W), Fmp40p: chromatin immunoprecipitation-chip, cellular response to heat
- NEW1 (YPL226W), New1p: chromatin immunoprecipitation-chip
- ALG5 (YPL227C), dolichyl-phosphate beta-glucosyltransferase: chromatin immunoprecipitation-chip
- YAH1 (YPL252C), adrenodoxin: chromatin immunoprecipitation-chip, cellular response to heat
- APM1 (YPL259C), Apm1p: chromatin immunoprecipitation-chip, cellular response to heat
- FUM1 (YPL262W), fumarase FUM1: chromatin immunoprecipitation-chip, cellular response to heat
- DIP5 (YPL265W), dicarboxylic amino acid permease: chromatin immunoprecipitation-chip, cellular response to heat
- PDH1 (YPR002W), putative 2-methylcitrate dehydratase: chromatin immunoprecipitation-chip, cellular response to heat
- RPA135 (YPR010C), DNA-directed RNA polymerase I core subunit RPA135: chromatin immunoprecipitation-chip, cellular response to heat
- DSS4 (YPR017C), guanine nucleotide exchange factor DSS4: chromatin immunoprecipitation-chip, cellular response to heat
- RLF2 (YPR018W), Rlf2p: chromatin immunoprecipitation-chip, cellular response to heat
- GLN1 (YPR035W), glutamate--ammonia ligase: chromatin immunoprecipitation-chip
- ERV2 (YPR037C), flavin-linked sulfhydryl oxidase: chromatin immunoprecipitation-chip, cellular response to heat
- TIP41 (YPR040W), Tip41p: chromatin immunoprecipitation-chip, cellular response to heat
- MSF1 (YPR047W), phenylalanine--tRNA ligase: chromatin immunoprecipitation-chip, cellular response to heat
- SMK1 (YPR054W), mitogen-activated protein kinase SMK1: chromatin immunoprecipitation-chip, cellular response to heat
- YMC1 (YPR058W), organic acid transporter: chromatin immunoprecipitation-chip, cellular response to heat
- ARO7 (YPR060C), chorismate mutase ARO7: chromatin immunoprecipitation-chip, cellular response to heat
- ASA1 (YPR085C), Asa1p: chromatin immunoprecipitation-chip, cellular response to heat
- SRP54 (YPR088C), RNA-binding signal recognition particle subunit SRP54: chromatin immunoprecipitation-chip, cellular response to heat
- YPR089W, uncharacterized protein: chromatin immunoprecipitation-chip, cellular response to heat
- YPR099C, uncharacterized protein: microarray RNA expression level
- FHL1 (YPR104C), Fhl1p: chromatin immunoprecipitation-chip
- DBF20 (YPR111W), serine/threonine-protein kinase DBF20: chromatin immunoprecipitation-chip, cellular response to heat
- RGC1 (YPR115W), Rgc1p: chromatin immunoprecipitation-chip, cellular response to heat
- CLB2 (YPR119W), B-type cyclin CLB2: chromatin immunoprecipitation-chip
- CLB5 (YPR120C), B-type cyclin CLB5: chromatin immunoprecipitation-chip, cellular response to heat
- KRE6 (YPR159W), beta-glucan synthesis-associated protein KRE6: chromatin immunoprecipitation-chip, cellular response to heat
- MMS1 (YPR164W), Mms1p: chromatin immunoprecipitation-chip, cellular response to heat
- MRP2 (YPR166C), mitochondrial 37S ribosomal protein uS14m MRP2: chromatin immunoprecipitation-chip, cellular response to heat
- JIP5 (YPR169W), Jip5p: chromatin immunoprecipitation-chip, cellular response to heat
- AOS1 (YPR180W), E1 ubiquitin-activating protein AOS1: chromatin immunoprecipitation-chip, cellular response to heat
- SMX3 (YPR182W), mRNA splicing protein SMX3: chromatin immunoprecipitation-chip, cellular response to heat
- DPM1 (YPR183W), dolichyl-phosphate beta-D-mannosyltransferase: chromatin immunoprecipitation-chip, cellular response to heat
- ARR1 (YPR199C), Arr1p: chromatin immunoprecipitation-chip, cellular response to heat

Regulator gene: YIL131C, forkhead family transcription factor FKH1
